EC 3.4.21.B57: pernisine (BRENDA) (part 2 of 2)
Reaction: the enzyme can digest the pathological prion protein isoform (PrPSc) from different species, e.g. human, bovine, deer and mouse

Subunits:
- x * 23000, SDS-PAGE, the purified pernisine is in active mature form at 23 kDa and in pre-form at 34 kDa, it appears that the purified pernisin is a mixture of two different active forms; Aeropyrum pernix [Snajder 2012]
- x * 34000, SDS-PAGE, the purified pernisine is in active mature form at 23 kDa and in pre-form at 34 kDa, it appears that the purified pernisin is a mixture of two different active forms; Aeropyrum pernix [Snajder 2012]
- x * 36000, activated mature codon-optimised wild-type enzyme, SDS-PAGE, x * 55000, recombinant His-tagged proform codon-optimised wild-type enzyme, SDS-PAGE; Aeropyrum pernix [Snajder 2015]
- x * 66000, Pro-Tk-S359C (an enzyme derivative with the mutation of the active-site serine residue to Cys); Thermococcus kodakarensis [Sinsereekul 2011]
- monomer (1 * 34000 SDS-PAGE); Aeropyrum pernix [Catara 2003]
- monomer (1 * 43783, calculation from sequence); Thermococcus kodakarensis [Kannan 2001]
- monomer (1 * 44000, SDS-PAGE); Thermococcus kodakarensis [Kannan 2001]
- monomer (1 * 44000, mutant enzyme S359A, SDS-PAGE); Thermococcus kodakarensis [Foophow 2010]
- monomer (1 * 45000, active-site mutant S255A of pro-Tk-subtilisin, SDS-PAGE); Thermococcus kodakarensis [Tanaka 2006]

Molecular weight:
- 23000 Da (x * 23000, SDS-PAGE, the purified pernisine is in active mature form at 23 kDa and in pre-form at 34 kDa, it appears that the purified pernisin is a mixture of two different active forms); Aeropyrum pernix [Snajder 2012]
- 34000 Da (1 * 34000 SDS-PAGE); Aeropyrum pernix [Catara 2003]
- 34000 Da (x * 34000, SDS-PAGE, the purified pernisine is in active mature form at 23 kDa and in pre-form at 34 kDa, it appears that the purified pernisin is a mixture of two different active forms); Aeropyrum pernix [Snajder 2012]
- 35160 Da (gel filtration); Aeropyrum pernix [Catara 2003]
- 36000 Da (x * 36000, activated mature codon-optimised wild-type enzyme, SDS-PAGE, x * 55000, recombinant His-tagged proform codon-optimised wild-type enzyme, SDS-PAGE); Aeropyrum pernix [Snajder 2015]
- 40000 Da (gel filtration); Thermococcus kodakarensis [Kannan 2001]
- 42000 Da (gel filtration); Thermococcus kodakarensis [Foophow 2010]
- 43783 Da (1 * 43783, calculation from sequence); Thermococcus kodakarensis [Kannan 2001]
- 44000 Da (1 * 44000, SDS-PAGE); Thermococcus kodakarensis [Kannan 2001]
- 44000 Da (1 * 44000, mutant enzyme S359A, SDS-PAGE); Thermococcus kodakarensis [Foophow 2010]
- 45000 Da (active-site mutant S255A of pro-Tk-subtilisin); Thermococcus kodakarensis [Tanaka 2006]
- 55000 Da (x * 36000, activated mature codon-optimised wild-type enzyme, SDS-PAGE, x * 55000, recombinant His-tagged proform codon-optimised wild-type enzyme, SDS-PAGE); Aeropyrum pernix [Snajder 2015]
- 63000 Da (gel filtration, Pro-Tk-S359C (an enzyme derivative with the mutation of the active-site serine residue to Cys)); Thermococcus kodakarensis [Sinsereekul 2011]
- 66000 Da (x * 66000, Pro-Tk-S359C (an enzyme derivative with the mutation of the active-site serine residue to Cys)); Thermococcus kodakarensis [Sinsereekul 2011]

pH optimum:
- 6.5 (in the presence of 1 mM CaCl2, at 92°C); Aeropyrum pernix [Snajder 2012]
- 6.8 (native enzyme); Aeropyrum pernix [Snajder 2015]
- 7 (assay at); Thermococcus kodakarensis [Yuzaki 2013]
- 7 (in absence of CaCl2, at 92°C); Aeropyrum pernix [Snajder 2012]
- 7 (recombinant codon-optimised wild-type enzyme); Aeropyrum pernix [Snajder 2015]
- 7.5 (assay at); Thermococcus kodakarensis [Hirata 2013, Sinsereekul 2011]
- 8-9; Aeropyrum pernix [Catara 2003]
- 9.5; Thermococcus kodakarensis [Kannan 2001]
- 9.5 (assay at); Thermococcus kodakarensis [Uehara 2012b]

pH range:
- 3-10 (active between pH 3.0 and pH 10.0, in the presence of 1 mM CaCl2, at 92°C); Aeropyrum pernix [Snajder 2012]
- 3.5-8 (active between pH 3.5 and pH 8.0, in absence of CaCl2, at 92°C); Aeropyrum pernix [Snajder 2012]
- 4.5-9.1 (the recombinant enzyme shows more than 90% activity within this pH range); Aeropyrum pernix [Snajder 2015]
- 6-12 (pH 6.0: about 50% of maximal activity, pH 12.0: about 40% of maximal activity); Aeropyrum pernix [Catara 2003]

Temperature optimum:
- 100 °C (recombinant codon-optimised wild-type enzyme); Aeropyrum pernix [Snajder 2015]
- 105 °C (native enzyme); Aeropyrum pernix [Snajder 2015]
- 105 °C (substrate: azocasein, in the presence of 1 mM CaCl2); Aeropyrum pernix [Snajder 2012]
- 20 °C (assay at); Thermococcus kodakarensis [Uehara 2012b]
- 80 °C; Thermococcus kodakarensis [Kannan 2001]
- 80 °C (assay at); Thermococcus kodakarensis [Koga 2013, Hirata 2013, Sinsereekul 2011]
- 85 °C (substrate: azocasein, in absence of CaCl2); Aeropyrum pernix [Snajder 2012]
- 90 °C; Thermococcus kodakarensis [Pulido 2006]
- 90 °C (in the presence of 1 mM CaCl2); Aeropyrum pernix [Catara 2003]

Temperature range:
- 40-120 °C (activity range); Aeropyrum pernix [Snajder 2015]
- 40-90 °C (the enzyme exhibits 10% to 20% of the maximal activity at 40°C or 90°C); Thermococcus kodakarensis [Kannan 2001]
- 58-99 °C (active between 58 °C and 99 °C); Aeropyrum pernix [Snajder 2012]
- 60-120 °C (active in a broad range of temperature, 60°C: about 35% of maximal activity, 120°C: 80% of maximal activity); Aeropyrum pernix [Catara 2003]

Thermal stability:
- attachment of a beta-jelly roll domain to the C-terminus is one of the strategies of the proteins from hyperthermophiles to adapt to high-temperature environment; Thermococcus kodakarensis [Foophow 2010]
- 100 °C (half life: 60 min, in absence of Ca2+); Aeropyrum pernix [Catara 2003]
- 100 °C (half life: 7 min, in the presence of 50 mM CaCl2); Thermococcus kodakarensis [Kannan 2001]
- 100 °C (the enzyme loses half of its activity in 50 min); Thermococcus kodakarensis [Pulido 2006]
- 110 °C (half life: 40 min, in absence of Ca2+); Aeropyrum pernix [Catara 2003]
- 110 °C (purified recombinant activated enzyme, 50 mMTris-HCl, pH 8.0 with 1 mM CaCl2, 4 h, loss of 30% activity); Aeropyrum pernix [Snajder 2015]
- 120 °C (half life: 30 min, in absence of Ca2+); Aeropyrum pernix [Catara 2003]
- 120 °C (purified recombinant activated enzyme, 50 mMTris-HCl, pH 8.0 with 1 mM CaCl2, 4 h, loss of 50% activity); Aeropyrum pernix [Snajder 2015]
- 40 °C (purified recombinant activated enzyme, 50 mMTris-HCl, pH 8.0 with 1 mM CaCl2, 4 h, completely stable); Aeropyrum pernix [Snajder 2015]
- 58 °C (Tm-value of Tk-S359C in absence of CaCl2. The Tm value of ProC-Tk-S359C is higher than that of Tk-S359C by 25.9°C in the absence of CaCl2 and 7.5°C in the presence of 10 mM CaCl2, indicating that the C-propeptide of ProC-Tk-S359C contributes to the stabilization of the protein by 25.9°C in Tm in the absence of Ca2+ and 7.5°C in Tm in the presence of Ca2+); Thermococcus kodakarensis [Sinsereekul 2011]
- 58.9 °C (Tm value of a mutant enzyme without beta-jelly roll domain (Tk-S359A/CDeltaJ), 10 mM CaCl2); Thermococcus kodakarensis [Foophow 2010]
- 70 °C (20 min, stable in presence of CaCls, about 60% loss of activity in absence of CaCl2); Aeropyrum pernix [Snajder 2012]
- 80 °C (half life: more than 60 min, in the presence of 50 mM CaCl2); Thermococcus kodakarensis [Kannan 2001]
- 80 °C (purified recombinant activated enzyme, 50 mMTris-HCl, pH 8.0 with 1 mM CaCl2, 4 h, loss of 20% activity); Aeropyrum pernix [Snajder 2015]
- 80 °C (stable for at least 3 h); Thermococcus kodakarensis [Pulido 2006]
- 80.1 °C (Tm-value of Tk-S359C in presence of 10 mM CaCl2. The Tm value of ProC-Tk-S359C is higher than that of Tk-S359C by 25.9°C in the absence of CaCl2 and 7.5°C in the presence of 10 mM CaCl2, indicating that the C-propeptide of ProC-Tk-S359C contributes to the stabilization of the protein by 25.9°C in Tm in the absence of Ca2+ and 7.5°C in Tm in the presence of Ca2+); Thermococcus kodakarensis [Sinsereekul 2011]
- 83.9 °C (Tm-value of ProC-Tk-S359C in absence of CaCl2. The Tm value of ProC-Tk-S359C is higher than that of Tk-S359C by 25.9°C in the absence of CaCl2 and 7.5°C in the presence of 10 mM CaCl2, indicating that the C-propeptide of ProC-Tk-S359C contributes to the stabilization of the protein by 25.9°C in Tm in the absence of Ca2+ and 7.5°C in Tm in the presence of Ca2+); Thermococcus kodakarensis [Sinsereekul 2011]
- 87.6 °C (Tm-value of ProC-Tk-S359C in presence of 10 mM CaCl2. The Tm value of ProC-Tk-S359C is higher than that of Tk-S359C by 25.9°C in the absence of CaCl2 and 7.5°C in the presence of 10 mM CaCl2, indicating that the C-propeptide of ProC-Tk-S359C contributes to the stabilization of the protein by 25.9°C in Tm in the absence of Ca2+ and 7.5°C in Tm in the presence of Ca2+); Thermococcus kodakarensis [Sinsereekul 2011]
- 88.3 °C (Tm value of mutant enzyme S359A, 10 mM CaCl2); Thermococcus kodakarensis [Foophow 2010]
- 90 °C (20 min, stable in presence of CaCl2, about 80% loss of activity in absence of CaCl2); Aeropyrum pernix [Snajder 2012]
- 90 °C (4 h, no loss of activity, in absence of Ca2+); Aeropyrum pernix [Catara 2003]
- 90 °C (half life: 20 min, in the presence of 50 mM CaCl2); Thermococcus kodakarensis [Kannan 2001]
- 90 °C (the enzyme loses half of its activity in 9 h); Thermococcus kodakarensis [Pulido 2006]

Stability:
- 1 mM CaCl2 stabilizes the enzyme for up to 4 h at 120°C; Aeropyrum pernix [Catara 2003]
- in the presence of 0.05% (w/v) nonionic surfactants, such as EMULGEN LS-114 or RHEODOL Tw-0120 V, and 0.01% (w/v) EDTA, Tk-SP retains almost its entire initial activity; Thermococcus kodakarensis [Hirata 2013]
- in the presence of anionic surfactants, the enzyme is unstable, losing up to 80% of its activity; Thermococcus kodakarensis [Hirata 2013]
- in the presence of anionic surfactants, Tk-SP is unstable, losing up to 80% of its activity; Thermococcus kodakarensis [Hirata 2013]
- less stable in the presence of QUARTAMIN 60 W; Thermococcus kodakarensis [Hirata 2013]
- stable in the presence of 0.1% (w/v) AMPHITOL 20Y-B; Thermococcus kodakarensis [Hirata 2013]
- the activity is retained or even enhanced in the presence of nonionic, cationic (except in the presence of SANIZOL C), and amphoteric surfactants at both 0.1 and 1% (w/v); Thermococcus kodakarensis [Koga 2013]
- the beta-jelly roll domain is required for hyperstabilization of the protein. This domain contains two Ca2+ ions and contributes to the stabilization of the protein only in a Ca2+-bound form; Thermococcus kodakarensis [Foophow 2010]
- the enzyme is highly stable in the presence of 0.05% (w/v) nonionic surfactants and 0.01% (w/v) EDTA, retaining up to 80% of its activity; Thermococcus kodakarensis [Hirata 2013]
- the enzyme is highly stable in the presence of both 0.1 and 1% (w/v) nonionic surfactants; Thermococcus kodakarensis [Hirata 2013]
- the enzyme is stabilized in the presence of the Ca2+; Thermococcus kodakarensis [Kannan 2001]
- the enzyme retains its activity in the presence of surfactants tested at 80°C and 90°C; Thermococcus kodakarensis [Hirata 2013]
- the enzyme retains more than 100% of its activity in the presence of four of the nonionic surfactants, namely, EMULGEN 147, EMULGEN LS-114, EMULGEN PP-290, and RHEODOL Tw-0120 V. It is less stable in the presence of QUARTAMIN 60 W; Thermococcus kodakarensis [Hirata 2013]

Organic solvents:
- 2-mercaptoethanol (5%, reduces the activity by 80%); Aeropyrum pernix [Catara 2003]
- dithiothreitol (5%, reduces the activity); Aeropyrum pernix [Catara 2003]
- guanidine-HCl (4 mM, 14% residual activity); Aeropyrum pernix [Catara 2003]
- guanidine-HCl (Tk-subtilisin retains its specific activity in 6 M guanidine HCl after 60 min incubation at room temperature); Thermococcus kodakarensis [Koga 2013]
- SDS (Tk-subtilisin shows no significant reduction of specific activity after 60 min incubation at room temperature with 5% SDS); Thermococcus kodakarensis [Koga 2013]
- SDS (the enzyme retains 20% proteolytic activity); Aeropyrum pernix [Catara 2003]
- urea (4 mM, 44% residual activity); Aeropyrum pernix [Catara 2003]
- urea (Tk-subtilisin retains its specific activity in 8 M urea after 60 min incubation at room temperature); Thermococcus kodakarensis [Koga 2013]

Crystal structure:
- crystallization of the active-site mutant S255A of pro-Tk-subtilisin. The crystal is grown at 4°C by the sitting-drop vapour-diffusion method. Native X-ray diffraction data are collected to 2.3 A resolution.They crystal belongs to the orthorhombic space group I222, with unit-cell parameters a = 92.69, b = 121.78, c = 77.53 A. Assuming the presence of one molecule per asymmetric unit, the Matthews coefficient V(M) was calculated to be 2.6 A(3) Da(-1) and the solvent content was 53.1%; Thermococcus kodakarensis [Tanaka 2006]
- crystallization of the Pro-S324A/DELTACa6 mutant enzyme using the sitting-drop vapor-diffusion method at 4°C; Thermococcus kodakarensis [Uehara 2012a]
- DeltaCa2-Pro-S324A (Ca2+-binding site Ca 2 is removed) is crystallized using sitting-drop vapor-diffusion method at 4°C. DeltaCa3-Pro-S324A (Ca2+-binding site Ca3 is removed) is crystallized using hanging-drop method at 20°C. The structures of DeltaCa2-Pro-S324A (Ca2+-binding site Ca 2 is removed) and DeltaCa3-Pro-S324A (Ca2+-binding site Ca3 is removed) are identical to that of Pro-S324A, except that they lack the Ca2 and Ca3 sites, respectively, and the structure of the Ca2+-binding loop is destabilized. These proteins are slightly more stable than Pro-S324A. These results suggest that the Ca2+-binding loop is required for folding of Tk-subtilisin but does not seriously contribute to the stabilization of Tk-subtilisin in a native structure. The counting of amino acids refers to the enzyme protein without the signal peptide (amino acid 1-24) and the propeptide (amino acid 25-106); Thermococcus kodakarensis [Takeuchi 2009]
- sitting-drop vapour-diffusion method at 4°C. The crystal structure of the active site mutant of Tk-subtilisin (S324A-subtilisin), which is refolded in the presence of Ca2+ and absence of Tk-propeptide, is determined at 2.16 A resolution. This structure is the same as that of Tk-subtilisin matured from Pro-Tk-subtilisin; Thermococcus kodakarensis [Tanaka 2008]
- sitting-drop, vapor-diffusion method at 20 °C, the crystal structure of the active-site mutant of the proenzyme lacking C-propeptide (ProN-Tk-S359A) is determined at 2.0 A resolution; Thermococcus kodakarensis [Foophow 2010]
- the crystal structure of Pro-F17H/S324A is nearly identical to that of Pro-S324A, indicating that the mutation does not affect the structure of Pro-Tk-subtilisin; Thermococcus kodakarensis [Yuzaki 2013]
- the crystal structure of the complex between L69P-propeptide and S324A-subtilisin (i.e. a protease activity-defective mutant) reveals that the C-terminal region of L69P-propeptide does not well fit into the substrate binding pockets of Tk-subtilisin (S1-S4 subsites) as a result of a conformational change caused by the mutation; Thermococcus kodakarensis [Uehara 2013a]

Cloning:
- expression in Escherichia coli; Thermococcus kodakarensis, Aeropyrum pernix [Hirata 2013, Snajder 2012]
- expression in Escherichia coli BL21(DE3); Thermococcus kodakarensis [Koga 2013]
- expression in Escherichia coli of pernisine, lacking the leader sequence a fusion protein with glutathione-S-transferase; Aeropyrum pernix [Catara 2003]
- expression of wid-type and mutant enzymes in Escherichia coli strain BL21(DE3); Thermococcus kodakarensis [Uehara 2012b]
- overproduced in Escherichia coli in a form with a putative prosequence in inclusion bodies, solubilized in the presence of 8 M urea, and refolded and converted to an active molecule. The enzyme is refolded in a form with a putative prosequence; Thermococcus kodakarensis [Kannan 2001]
- overproduction in Escherichia coli of an enzyme derivative with the mutation of the active-site serine residue to Cys (Pro-Tk-S359C), its derivatives lacking the N-propeptide (ProC-Tk-S359C) and both propeptides (Tk-S359C), and a His-tagged form of the C-propeptide (ProC*); Thermococcus kodakarensis [Sinsereekul 2011]
- overproduction of pro-S255A in Escherichia coli BL21-Codon-Plus(DE3); Thermococcus kodakarensis [Tanaka 2006]
- recombinant overexpression of and His-tagged wild-type (pernisinewt), codon-optimised (pernisineco), and codon-optimised S355A active site mutant (pernisineS355Aco), with or without additional GST-tag or maltose-binding-protein-tag, in Escherichia coli strain BL21(DE3) requires codon preference optimisation and de-novo DNA synthesis. Undetectable expression level of unmodified wild-type enzyme, method evaluation; Aeropyrum pernix [Snajder 2015]
- the propeptide and mature domain are independently overproduced in Escherichia coli; Thermococcus kodakarensis [Pulido 2006]
- Tk-S359A without N- and C-propeptides is overproduced in Escherichia coli in a soluble form; Thermococcus kodakarensis [Foophow 2010]

Purification:
- mutant proteins, Deltaloop-Tk-subtilisin (Ca2+-binding loop is removed), DeltaCa2-Pro-S324A (Ca2+-binding site Ca2 is removed), and DeltaCa3-Pro-S324A (Ca2+-binding site Ca3 is removed), are purified in a Ca2+-bound form; Thermococcus kodakarensis [Takeuchi 2009]
- recombinant His-tagged codon-optimised wild-type and codon-optimised S355A active site mutant from Escherichia coli strain BL21(DE3) by nickel affinity chromatography and gel filtration; Aeropyrum pernix [Snajder 2015]

Application:
- medicine (Tk-SP-containing detergents can be developed to decrease the secondary infection risks of transmissible spongiform encephalopathies); Thermococcus kodakarensis [Hirata 2013]
- medicine (potential application for the inactivation of abnormal prion protein PrPSc, a protease-resistant isoform of normal prion protein. PrPSc is largely unaffected by standard methods of sterilization, thus, contaminated neurosurgical instruments are the major cause of human transmissible spongiform encephalopathies); Thermococcus kodakarensis [Hirata 2013]
- medicine (the abnormal prion protein (scrapie-associated prion protein, PrP(Sc)) is considered to be included in the group of infectious agents of transmissible spongiform encephalopathies. Since PrP(Sc) is highly resistant to normal sterilization procedures, the decontamination of PrP(Sc) is a significant public health issue. The hyperthermostable protease, Tk-subtilisin, can be an effective agent for medical decontamination of of PrP(Sc). Rather small amounts of Tk-subtilisin (0.3 U) are required to degrade PrP(Sc) at 100 °C and pH 8.0. In addition, Tk-subtilisin is observed to degrade PrP(Sc) in the presence of sodium dodecyl sulfate or other industrial surfactants. Basic information for the practical use of the proteolytic enzyme for PrP(Sc) degradation is provided); Thermococcus kodakarensis [Koga 2013]
- medicine (the enzyme may have potential application as a detergent additive to decrease the infectivity of abnormal prion protein PrPSc); Thermococcus kodakarensis [Hirata 2013]

Names used:
- pernisine; Aeropyrum pernix [Catara 2003]
- subtilase; Aeropyrum pernix [Snajder 2015]
- Tk-SP; Thermococcus kodakarensis [Hirata 2013, Sinsereekul 2011, Foophow 2010]
- Tk-subtilisin; Thermococcus kodakarensis [Tanaka 2006, Pulido 2007, Takeuchi 2009, Uehara 2012a, Hirata 2013, Uehara 2013a, Tanaka 2008, Yuzaki 2013, Okada 2012, Uehara 2013b, Uehara 2012b]
- TKS; Thermococcus kodakarensis [Uehara 2012b]

References:
[Tanaka 2006] Tanaka, S.; Saito, K.; Chon, H.; Matsumura, H.; Koga, Y.; Takano, K.; Kanaya, S. Crystallization and preliminary X-ray diffraction study of an active-site mutant of pro-Tk-subtilisin from a hyperthermophilic archaeon (2006), Acta Crystallogr. Sect. F, 62, 902-905.
[Pulido 2007] Pulido, M.A.; Tanaka, S.; Sringiew, C.; You, D.J.; Matsumura, H.; Koga, Y.; Takano, K.; Kanaya, S. Requirement of left-handed glycine residue for high stability of the Tk-subtilisin propeptide as revealed by mutational and crystallographic analyses (2007), J. Mol. Biol., 374, 1359-1373.
[Takeuchi 2009] Takeuchi, Y.; Tanaka, S.; Matsumura, H.; Koga, Y.; Takano, K.; Kanaya, S. Requirement of a unique Ca(2+)-binding loop for folding of Tk-subtilisin from a hyperthermophilic archaeon (2009), Biochemistry, 48, 10637-10643.
[Kannan 2001] Kannan, Y.; Koga, Y.; Inoue, Y.; Haruki, M.; Takagi, M.; Imanaka, T.; Morikawa, M.; Kanaya, S. Active subtilisin-like protease from a hyperthermophilic archaeon in a form with a putative prosequence (2001), Appl. Environ. Microbiol., 67, 2445-2452.
[Pulido 2006] Pulido, M.; Saito, K.; Tanaka, S.; Koga, Y.; Morikawa, M.; Takano, K.; Kanaya, S. Ca2+-dependent maturation of subtilisin from a hyperthermophilic archaeon, Thermococcus kodakaraensis: the propeptide is a potent inhibitor of the mature domain but is not required for its folding (2006), Appl. Environ. Microbiol., 72, 4154-4162.
[Koga 2013] Koga, Y.; Tanaka, S.; Sakudo, A.; Tobiume, M.; Aranishi, M.; Hirata, A.; Takano, K.; Ikuta, K.; Kanaya, S. Proteolysis of abnormal prion protein with a thermostable protease from Thermococcus kodakarensis KOD1 (2013), Appl. Microbiol. Biotechnol., 98, 2113-2120.
[Uehara 2012a] Uehara, R.; Takeuchi, Y.; Tanaka, S.; Takano, K.; Koga, Y.; Kanaya, S. Requirement of Ca(2+) ions for the hyperthermostability of Tk-subtilisin from Thermococcus kodakarensis (2012), Biochemistry, 51, 5369-5378.
[Hirata 2013] Hirata, A.; Hori, Y.; Koga, Y.; Okada, J.; Sakudo, A.; Ikuta, K.; Kanaya, S.; Takano, K. Enzymatic activity of a subtilisin homolog, Tk-SP, from Thermococcus kodakarensis in detergents and its ability to degrade the abnormal prion protein (2013), BMC Biotechnol., 13, 19.
[Catara 2003] Catara, G.; Ruggiero, G.; La Cara, F.; Digilio, F.A.; Capasso, A.; Rossi, M. A novel extracellular subtilisin-like protease from the hyperthermophile Aeropyrum pernix K1: biochemical properties, cloning, and expression (2003), Extremophiles, 7, 391-399.
[Sinsereekul 2011] Sinsereekul, N.; Foophow, T.; Yamanouchi, M.; Koga, Y.; Takano, K.; Kanaya, S. An alternative mature form of subtilisin homologue, Tk-SP, from Thermococcus kodakaraensis identified in the presence of Ca2+ (2011), FEBS J., 278, 1901-1911.
[Uehara 2013a] Uehara, R.; Ueda, Y.; You, D.J.; Koga, Y.; Kanaya, S. Accelerated maturation of Tk-subtilisin by a Leu->Pro mutation at the C-terminus of the propeptide, which reduces the binding of the propeptide to Tk-subtilisin (2013), FEBS J., 280, 994-1006.
[Tanaka 2008] Tanaka, S.; Takeuchi, Y.; Matsumura, H.; Koga, Y.; Takano, K.; Kanaya, S. Crystal structure of Tk-subtilisin folded without propeptide: requirement of propeptide for acceleration of folding (2008), FEBS Lett., 582, 3875-3878.
[Foophow 2010] Foophow, T.; Tanaka, S.; Angkawidjaja, C.; Koga, Y.; Takano, K.; Kanaya, S. Crystal structure of a subtilisin homologue, Tk-SP, from Thermococcus kodakaraensis: requirement of a C-terminal beta-jelly roll domain for hyperstability (2010), J. Mol. Biol., 400, 865-877.
[Snajder 2012] Snajder, M.; Vilfan, T.; Cernilec, M.; Rupreht, R.; Popovic, M.; Juntes, P.; Serbec, V.C., Ulrih, N.P. Enzymatic degradation of PrPSc by a protease secreted from Aeropyrum pernix K1 (2012), PLoS One, 7, e39548.
[Yuzaki 2013] Yuzaki, K.; Sanda, Y.; You, D.J.; Uehara, R.; Koga, Y.; Kanaya, S. Increase in activation rate of Pro-Tk-subtilisin by a single nonpolar-to-polar amino acid substitution at the hydrophobic core of the propeptide domain (2013), Protein Sci., 22, 1711-1721.
[Okada 2012] Okada, J.; Koga, Y.; Takano, K.; Kanaya, S. Slow unfolding pathway of hyperthermophilic Tk-RNase H2 examined by pulse proteolysis using the stable protease Tk-subtilisin (2012), Biochemistry, 51, 9178-9191.
[Uehara 2013b] Uehara, R.; Angkawidjaja, C.; Koga, Y.; Kanaya, S. Formation of the high-affinity calcium binding site in pro-subtilisin E with the insertion sequence IS1 of pro-Tk-subtilisin (2013), Biochemistry, 52, 9080-9088.
[Uehara 2012b] Uehara, R.; Tanaka, S.; Takano, K.; Koga, Y.; Kanaya, S. Requirement of insertion sequence IS1 for thermal adaptation of Pro-Tk-subtilisin from hyperthermophilic archaeon (2012), Extremophiles, 16, 841-851.
[Snajder 2015] Snajder, M.; Mihelic, M.; Turk, D.; Ulrih, N.P. Codon optimisation is key for pernisine expression in Escherichia coli (2015), PLoS ONE, 10, e0123288.